# GCN4 regulon (part 8 of 13)

Organism: Saccharomyces cerevisiae S288c
Source: YEASTRACT+
Targets: 6617 genes: 1210 with DNA binding evidence, 6584 with expression evidence, 1177 with both
Sign: positive means that the factor raises the gene's expression

VTC2, LOC1, YPI1, RPN11, YFR006W, FAR7, UBP6, MIC19, CMK1, GSY1, IGD1, FAB1, CSS2, ECO1, QCR6, CDC26, RSC8, SAP155, ERJ5, IRC6, DUG1, MRX20, BNA6, KGD4, PRE4,
RPN12, RMR1, GUS1, ANK1, DOC1, MTO1, SEC15, EMC4, SHE10, VID30, NIF3, BOL2, MDM34, YPT32, MIG2, SIP2, SPT16, POX1, ARO8, EMP24, MDS3, COX13, COX4, YGL185C, STR3,
ATG1, YGL176C, BUD13, XRN1, YIP5, AMS1, PEX14, INO80, ARO2, HUL5, RSM23, CWC23, NAB2, GPG1, YGL118C, ARO5, SNF4, TAF6, YGL108C, MLC1, ARC1, VPS73, SEH1, USE1, TOS8,
VPS45, SPC105, NBP35, MMS2, GUP1, YGL081W, MPC1, KXD1, MNP1, SGF73, PKP2, OLE1, RPT6, ALG13, OCH1, PNC1, SCW11, TRP5, GET1, CKB1, JAC1, PDR1, SCL1, MPO1, LEU1,
PMC1, COG7, RPN14, TFG2, NMA2, MCY1, YGR017W, VMA7, YGR025W, ERV1, GSC2, TIM21, ORM1, MTE1, NQM1, RME1, YGR045C, TAM41, TFC4, UFD1, FMP48, MCO32, MUP1, SPR3, ERG25,
YGR067C, ROM1, MRPL25, PEX8, TWF1, TOM20, MRP13, PIL1, PDC6, CTT1, DBF2, MDR1, PCP1, GTF1, SRB5, CLD1, YGR111W, SHY1, SPT6, YGR122W, ASN2, YGR127W, SYF2, YGR130C, PHB1,
PRE9, VPS62, BTN2, SKN1, ECL1, GPC1, CCM1, CYS4, CHO2, GTR2, MRPS35, CLC1, PUS6, MSM1, CBP4, PBP1, RNR4, UBR1, PDX1, XKS1, YGR201C, MVB12, TRX2, RSM27, MRPL9,
PET54, AMA1, BNS1, PHB2, NAS6, PHO81, YHB1, MIC26, KEL2, PEX21, PFK1, MPC3, LSC2, BRF1, CPD1, SOL4, RIE1, PUP2, ENO1, COQ6, GND2, RAD2, BUD32, RTT102, RNH70,
CAB4, CWC22, YOR1, BGL2, ERV29, MAL11, DFP4, SBP1, GUT1, GOS1, ECM29, WSC4, RIM4, ETP1, YHL008C, MRP4, HSE1, OSH7, NEM1, GPA1, SOD2, TDA3, VPS29, YSC84, YSC83,
ARG4, RPN1, DAP2, YHI9, YHR033W, PUT2, RRF1, VMA10, COX6, CPR2, FYV4, VMA22, HTD2, QNS1, PPE1, PTC7, KSP1, RTC3, YNG2, HXT5, PAL2, KIC1, GRE3, TRR2, CDC12,
GGA2, CTM1, ERP5, UBA4, YHR112C, APE4, COX23, TOM71, LSM12, CIA2, ECM14, IGO2, SPL2, YHR138C, SPS100, YHR139C-A, YHR140W, DSE2, MRPL6, PEX28, SPO12, SPO16, PEX18, ATG7, ENO2,
OYE2, RGD3, SSP1, LNP1, NVJ1, AIM18, RPN10, SMN1, CSS1, SUC2, POT1, COA1, GUT2, VPR1, MCM10, ATG32, CCT2, TPM2, OM45, VHS2, KGD1, AYR1, HIS5, NUP159, SDP1,
HOS4, SEC24, PFK26, SLM1, XBP1, YIL100W, FMC1, FYV10, LYS12, RSM25, AVT7, AIM19, YIL086C, CAB2, VID28, YIL014C-A, TIR3, DOT5, FAA3, NAS2, EPS1, SGN1, IST3, EGH1, YIR016W,
MET28, SEC11, INA22, MND2, LYS1, IRC24, HYR1, GTT1, YJL218W, REE1, NCE101, PRP21, ACO2, ATG36, ATP12, ATG27, RFA3, CPS1, ERG20, TPK1, YJL163C, FMP33, FBP26, INO1, SNA3,
DAS1, SFH5, ROQ1, TIM17, GLG2, YJL132W, AIM23, MTC1, RPE1, PHO86, NCA3, CCT7, GSM1, MEF2, GSH1, PHS1, MRPL49, RNR2, APS3, BBC1, TPH3, CCT3, MAD3, VTC4, CCT8,
CYR1, COX16, OST1, PRE3, SUI2, MHO1, CAL4, TMA22, YJR015W, ILV3, TES1, MDE1, BNA1, RAV1, PET191, RAD26, VPS55, SSC1, ANB1, UTR1, ISY1, OSM1, CCT5, ARP3, NPA3,
OPI3, MOG1, CDC11, MIR1, AIM24, EAF6, ACF4, TMH11, EMC2, IME1, YJR096W, YUH1, VPS25, URA8, SOD1, ECM27, CPA2, YJR115W, STE24, ILM1, DMO1, ATP2, IBA57, ENT3, VPS70,
STR2, XPT1, MET5, HOM6, YJR142W, MGM101, BAT2, AAD10, SOR1, MCH2, JEN1, OXP1, YRA2, DOA1, UBA1, EMC3, ADD66, PEX1, YKT6, MIA40, MST1, SDS22, ACP1, CNB1, PXA2,
FAT3, ASH1, FAS1, NNK1, MRPL38, MRP49, MCD4, PIR3, YKL162C, ELF1, APE2, RSM22, GPM1, NNR2, MCR1, SDH1, AVT3, RPT1, MRP8, SDH3, TGL1, MRPL31, CMC1, OCT1, RCI50,
YPK1, SSH4, DGR2, SBA1, ABF1, YKL107W, GFA1, APE1, YPF1, CWP1, YJU3, MBR1, YKL091C, SRX1, MDH1, HOT13, PSG1, YKL069W, YNK1, YKL066W, YET1, FBA1, MPE1, TOA2, LPX2,
CSE4, PHD1, VPS24, NFU1, RGT1, TUL1, YKL031W, MAE1, GPX1, SKA1, SPT23, ATP7, PUT3, ARC19, CAP1, MRP17, DID4, VPS1, MRPL13, MEH1, FOX2, FPT1, YPT52, MIC60, YKR018C,
VPS51, ALY1, SPO14, DID2, SPC34, GAP1, PLN1, FMP46, GLG1, TFA2, PAM17, CCP1, GPT2, YKR070W, DRE2, AIM29, YKR075C, ECM4, DAD2, HBS1, SRL3, MLP1, PCK1, GEX2, YLL054C,
COF1, SDH2, VPS13, UBI4, GPI13, HSP104, SSA2, POM33, HIF1, KNS1, DPS1, BPT1, DNM1, YLR001C, SSL1, NSE1, BRE2, MEU1, UBR2, SNF7, AAT2, ADE16, YLR031W, RIC1, TRX1,
PDC1, MLO50, EMA19, NRS1, OSW2, FYV7, MEF1, FMP25, BOS1, SIC1, EMP46, CSF1, GAA1, ALT1, NYV1, HRT3, APC9, LCL2, YLR108C, AHP1, CFT2, TML25, SRN2, YLR126C, APC2,
USB1, CKI1, TIS11, SMD3, GID11, PCD1, ACS2, RNH203, ASP3-4, SHH4, SEC10, TAG1, IDP2, TFS1, MMR1, HCR1, UPS1, NCW2, NMT1, PBA1, YKE2, COQ9, QRI5, SEC13, PNP1,
ATG38, CPR6, COA4, MSC3, CCC1, CDC42, BNA5, LIP2, CSC1, RCK2, SSP120, SYM1, CQD2, NDL1, YLR257W, GSY2, HSP60, BOP2, SEC22, DCS1, CMG1, PIG1, MCM5, ECI1, CTS1,
GUF1, COQ11, SEC72, ATP14, YLR297W, YHC1, ECM38, EXG1, YLR302C, MET17, ACO1, CDC25, YLR311C, ATG39, PEX30, NUP2, VRP1, YLR345W, CIS1, DIC1, ORM2, NIT3, TAL1, ILV5, ATG33,
ADE13, STE11, RPS22B, SSQ1, ARC18, FBP1, CSR1, CTF3, REH1, ART10, BLS1, CTR3, URA4, RPN13, ATG17, SPP382, MAG2, ATG23, CNA1, CAR2, VMA6, HMG2, FMP27, YLR456W, YML131W,
MSC1, PGA3, PHO84, NDI1, NGL3, CTK3, COQ5, SEC65, TSL1, GIM5, PRE8, ALO1, TUB1, CFF1, CPR3, FPR3, TCB3, DAK1, POB3, ITT1, PIF1, CYB2, YML053C, AIM32, GSF2,
CAT2, SRC1, RAD52, RCF1, TSA1, TAF11, ERV25, SPT5, ERG6, YAP1, GLO1, YML003W, YPT7, MIX17, AIM34, MVP1, PLB2, PLB1, CLU1, ERG5, PEX9, FMS1, UBC7, MRPL3, CSI1,
YMR027W, TAP42, FAR8, RSF1, EIS1, MIH1, CCS1, SUB1, YET2, ARA2, CSM3, STB2, ARG7, UBX4, TVP18, ABF2, RCO1, PDS5, SEC14, ISF1, ADH3, PDL32, YTA12, YMR090W, AIP1,
CTF13, SNO1, SNZ1, MTG1, ATP25, YMR099C, MUB1, SRT1, PGM2, SPG4, ILV2, HFD1, MED11, YMR114C, MGR3, SHH3, ASI1, ADE17, DPI35, REC114, GID8, GAT2, RIM11, SIP5, LDO45,
LDO16, IMP1, YIM1, YMR155W, MRPS8, ATG16, CVM1, DDR48, ECM5, CTL1, YMR181C, RGM1, SSO2, ADD37, HSC82, MRPS17, SGS1, SPG5, MRPL24, YMR196W, VTI1, CLN1, ROT1, TOM40, PFK2,
YMR206W, GAS3, ORA1, COA6, FAA4, GAD1, GTO3, GFD1, ROY1, YMR262W, PPA2, PRP24, URA10, DSK2, PRM15, ATR2, YKU70, DSS1, ABZ2, GSR1, PRC1, LIP1, YME2, ADH2, UBP15,
GLC8, ELP6, PRE5, YMR315W, EGT2, FIG4, LEM3, ATP11, ZIM17, MCK1, MRPS18, BXI1, HCH1, ERG24, GOR1, ALP1, IST1, YIF1, SIP3, TEX1, MRPL17, RAD50, SUI1, ZWF1, LAP3,
YTP1, ATG4, ADE12, ALG9, IES2, RRG9, VID27, YNL208W, SPS19, NNR1, SLZ1, YNL195C, YNL194C, SRP1, NPR1, PBR1, RHO5, YNL179C, MDG1, APC1, FMP41, YGP1, ASI2, IGO1, CUZ1,
PGA2, ALF1, SRV2, FPR1, FYV6, TOM22, FAR11, MRP35, TOM70, MLS1, YNL115C, LEU4, MIC27, RAS2, PHO23, APP1, YPT53, YNL092W, NST1, SNN1, END3, SWS2, TPM1, LAT1, SUN4,
YDJ1, POR1, COX5A, LAP2, YNL040W, IDH1, NCE103, SAM50, PUB1, HEF3, SPO1, PYP1, IDP3, SIS1, MRP7, CIT1, ATO2, ATG3, CSE2, ACC1, ARE2, MRPL50, CPR8, ZNG1, ALG12,
SOL1, ARC35, MRPS12, PET494, LYS9, BRE5, YNR061C, YNR064C, CSS3, HPF1, GRE2, DCP1, PEX11, RIB4, YOL131W, VPS68, MDH2, SMF1, RRI2, MDY2, INO4, TPT1, IZH4, SDD3, COQ3,
MPD2, ADH1, PHM7, ATG34, ATG19, IRA2, DSC2, SDH5, RTG1, INP54, MET22, MAM3, GPD2, ARG1, YOL057W, PSH1, AIM39, GAL11, GSH2, PSK2, PEX15, PRE6, OPI10, MIM1, LAG2,
TLG2, HRD1, HTZ1, ALG6, SGT2, SLG1, RTS1, YOR015W, ERP4, YOR019W, HSP10, SFM1, AHC1, STI1, CIN5, SHE4, PEP12, CKB2, GLO4, CUE5, TMC1, VHS3, LPL1, CKA2, YOR062C,
MSA1, CDC21, UFE1, LPX1, TCB1, VPS21, PTC5, ECM3, KTR1, OST2, YOR111W, AZF1, CIM1, RPT5, RTC5, GCY1, PFY1, LEO1, UBP2, CAT5, IAH1, YOR131C, BAG7, IDH2, LSC1,
SPP2, MRPL23, ATG40, ISN1, NFI1, PUP1, YRR1, DDP1, GET4, SEY1, DCS2, ALE1, HEM15, MPC54, GAC1, DCI1, SER1, GSP2, YOR186W, TUF1, IES4, BFR1, AIM41, DSC3, HER1,
MCP1, WTM1, MGE1, ABP140, TUM1, OSW1, HNT3, RPT4, RPN8, DSE3, RBL2, FSF1, HEM4, RFM1, FSH3, HUA2, RDL1, RDL2, MPD1, YOR289W, MBF1, SFG1, PMT3, PRO2, PDR10,
VMA4, UBC11, TYE7, PYK2, MNE1, TFB6, MSC6, PRE10, SCP1, ALD4, PHR1, FDH1, ERR2, DIP5, FUM1, YPL261C, CUB1, HSP82, VMA11, FAS2, USV1, YPL229W, CHP1, GRE1, FMP40,
CBP3, PGC1, TPK2, YIG1, CSM4, OXR1, MIY2, NAB3, MF(ALPHA)1, UIP4, CTI6, PPQ1, CBC2, MRPL40, OYE3, DAP1, REV3, ATG29, MLH3, PET20, AIM44, PEP4, RRD2, PXA1, FRK1,
ISU1, ODC1, COX11, HHO1, RNY1, DBP1, YPL113C, CAR1, CQD1, DPC25, SSE1, ATG21, INA17, MGR2, PNG1, SSU1, GLR1, GRX5, LEE1, CAM1, PMA2, SRL4, PHO85, ERG10, CTF19,
IRC15, HST2, CIP1, MRPS16, RET3, NCR1, LSP1, CIT3, PDH1, AIM45, HAL1, ICL2, CMR3, YPR015C, ATP20, AGC1, SDD4, ATH1, GLN1, VMA13, ERV2, TIP41, ATG11, YPR053C, YMC1,
SPE3, LTP1, GRS2, MDM36, SRP54, ASR1, LEC1, MRPL51, PRE2, YTH1, RPN7, RGC1, YLH47, YPR127W, SPN1, MSS18, CTF4, LOA1, TAZ1, YPR148C, NCE102, GPH1, MMS1, RHO1, MRP2,
YPR172W, PRP4, AOS1, DPM1, GDB1, ATG13, MLC2, QCR2, AQY1, HPA2, GDH3, BDH2, GPB2, PEX22, ACS1, AIM2, BOL1, GCV3, CDC19, FUN19, SNC1, SAW1, CCR4, PSK1, TPD3,
FUN14, ERP1, RFA1, ADE1, SWH1, MIX23, SFT2, ECM21, ATP1, BNA4, MAP2, MRP21, TEL1, HOI1, ATG8, SSA3, UBP13, PRX1, KIP1, CMC2, SHP1, PTC3, SEC17, MOH1, RRT1,
EDE1, COR1, PRE7, MRPL16, YBL036C, RIB1, PET9, LSM2, PIM1, ECM15, UGA2, IPP1, GRX7, GAL7, POA1, SCO2, OLA1, ETR1, PDX3, CHS2, ATP3, ZTA1, REG2, RFS1, YBR053C,
YRO2, MRX18, MUM2, UBP14, YBR062C, TIP1, BAP2, TAT1, YBR071W, HSP26, RDH54, ECM8, ECM33, SPT7, UBC4, IST2, KHA1, SIP4, IML2, ARP4, SCP160, PRY1, PRY3, SMC3, YJL070C,
YJL068C, MPM1, MRPL8, IKS1, LOG1, PEP8, TDH1, UBX6, SDH9, MHP1, IRC18, SNX4, KAR2, BET4, MAD2, ECM19, YPL276W, LYS20, IMP21, LYS21, GIP2, MIP6, DPC13, MRA1, YJR107C-A

RNA-seq analysis - WT vs TF Deletion (indirect evidence; Walvekar 2018, PMID 30354837). Strain CEN.PK. Condition: Grown in log phase, amplified according to conventional methods. Transcription factor gene deletion. Genes positively regulated (293):
FES1, YMC2, SND3, LYS2, TKL2, TEF2, ICS2, GDT1, PGI1, PCS60, ARO4, RCF3, SUL1, APA1, HIS4, ILV6, DFP3, PGK1, RIM1, SSB1, YDL218W, GLT1, SFA1, PSA1, GPD1,
ATP16, SES1, PST2, ARO3, TPI1, IPT1, SED1, ARO1, CPR1, HOM2, ADK1, RTN1, LYS4, ATP5, TRP4, ESF1, RMT2, SDC1, YDR476C, SAM2, CAB1, STL1, DLD3, GLY1, HYP2,
GCN4, MNN1, FMP52, NTF2, YER010C, GPA2, SAH1, HOM3, HMF1, GPP2, ARG56, ALD5, ILV1, TRP2, SHC1, SPI1, PAB1, TMT1, BMH1, PDA1, TOG1, AGX1, WWM1, HIS2, BNA6,
HXK2, GUS1, ARO8, COX13, COX4, ARO2, ARO5, OLE1, TRP5, LEU1, RME1, PDC6, CTT1, MEP1, YGR122W, ASN2, THI4, RTS3, YCH1, TRX2, ZPR1, YHB1, PEX21, PFK1, ENO1,
TNA1, BIO2, PRS3, ARG4, DED81, THR1, YHI9, YHR033W, FSH1, COX6, GRE3, SPS100, MPC2, ENO2, GND1, SUC2, HIS5, LYS12, CAB2, LYS1, HYR1, GTT1, ACO2, RPL39, SNA3,
URA2, RPE1, PRE3, ILV3, MDE1, BNA1, ANB1, OPI3, MOG1, MIR1, TMH11, ADO1, STE24, MET5, HOM6, URA1, TRP3, FAS1, TPO5, PIR3, GPM1, SDH3, OAC1, CWP1, FBA1,
TMA19, MAE1, ATP7, PLN1, TIF1, JLP1, COF1, DPS1, MEU1, AAT2, PDC1, NRS1, OSW2, RPL10, GIS3, ERG27, CCW12, YPS1, STM1, ACS2, ASP3-4, HCR1, NCW2, CPR6, YLR225C,
BNA5, CTS1, GSP1, ACO1, SGD1, DIC1, ORM2, ILV5, ATG33, GRX8, PUN1, VPS36, YML131W, CPR3, DAK1, PLB1, HXT2, FMS1, RCH1, SUB1, YET2, ARG7, ILV2, FOL3, SHH3,
RPS16A, NDE1, DDR48, HSC82, PFK2, ERG12, FSH2, ORA1, YHM2, FAA4, GTO3, DIA1, CAF120, ADE12, FPR1, LEU4, YNL095C, RPL9B, YDJ1, NOP2, POR1, IDH1, CIT1, ATO2, ACC1,
LYS9, GRE2, RIB4, ARG8, WRS1, ADH1, MET22, GPD2, ARG1, CMK2, YOL014W, IZH2, HSP10, ECM3, EFT1, IDH2, SER1, MCA1, NPT1, SEC63, FSF1, CAF20, CPA1, PRO2, TYE7,
GDH1, YOR385W, FUM1, GRE1, RKM1, ATG5, ODC1, ERG10, SKS1, HAT1, PDH1, ICL2, GLN1, YMC1, YPR063C, ROX1, SPE3, TEF1, YPR127W, MEP3, ASN1, DPM1, SGE1, GCV3, CDC19,
CYS3, EFB1, SFT2, BNA4, PET9, ACH1, GPI18, RCR1, OLA1, RPS11B, BAP2, ARG3, TDH1, KAR2, LYS20, LYS21, MRA1, YHR052C-B

RNA-seq analysis - WT vs TF Deletion (indirect evidence; Walvekar 2018, PMID 30354837). Strain CEN.PK. Condition: Cells were grown in MM (0.17% yeast nitrogen base without amino acids, 0.5% ammonium sulfate, and 2% lactate). Transcription factor gene deletion. Genes positively regulated (293):
FES1, YMC2, SND3, LYS2, TKL2, TEF2, ICS2, GDT1, PGI1, PCS60, ARO4, RCF3, SUL1, APA1, HIS4, ILV6, DFP3, PGK1, RIM1, SSB1, YDL218W, GLT1, SFA1, PSA1, GPD1,
ATP16, SES1, PST2, ARO3, TPI1, IPT1, SED1, ARO1, CPR1, HOM2, ADK1, RTN1, LYS4, ATP5, TRP4, ESF1, RMT2, SDC1, YDR476C, SAM2, CAB1, STL1, DLD3, GLY1, HYP2,
GCN4, MNN1, FMP52, NTF2, YER010C, GPA2, SAH1, HOM3, HMF1, GPP2, ARG56, ALD5, ILV1, TRP2, SHC1, SPI1, PAB1, TMT1, BMH1, PDA1, TOG1, AGX1, WWM1, HIS2, BNA6,
HXK2, GUS1, ARO8, COX13, COX4, ARO2, ARO5, OLE1, TRP5, LEU1, RME1, PDC6, CTT1, MEP1, YGR122W, ASN2, THI4, RTS3, YCH1, TRX2, ZPR1, YHB1, PEX21, PFK1, ENO1,
TNA1, BIO2, PRS3, ARG4, DED81, THR1, YHI9, YHR033W, FSH1, COX6, GRE3, SPS100, MPC2, ENO2, GND1, SUC2, HIS5, LYS12, CAB2, LYS1, HYR1, GTT1, ACO2, RPL39, SNA3,
URA2, RPE1, PRE3, ILV3, MDE1, BNA1, ANB1, OPI3, MOG1, MIR1, TMH11, ADO1, STE24, MET5, HOM6, URA1, TRP3, FAS1, TPO5, PIR3, GPM1, SDH3, OAC1, CWP1, FBA1,
TMA19, MAE1, ATP7, PLN1, TIF1, JLP1, COF1, DPS1, MEU1, AAT2, PDC1, NRS1, OSW2, RPL10, GIS3, ERG27, CCW12, YPS1, STM1, ACS2, ASP3-4, HCR1, NCW2, CPR6, YLR225C,
BNA5, CTS1, GSP1, ACO1, SGD1, DIC1, ORM2, ILV5, ATG33, GRX8, PUN1, VPS36, YML131W, CPR3, DAK1, PLB1, HXT2, FMS1, RCH1, SUB1, YET2, ARG7, ILV2, FOL3, SHH3,
RPS16A, NDE1, DDR48, HSC82, PFK2, ERG12, FSH2, ORA1, YHM2, FAA4, GTO3, DIA1, CAF120, ADE12, FPR1, LEU4, YNL095C, RPL9B, YDJ1, NOP2, POR1, IDH1, CIT1, ATO2, ACC1,
LYS9, GRE2, RIB4, ARG8, WRS1, ADH1, MET22, GPD2, ARG1, CMK2, YOL014W, IZH2, HSP10, ECM3, EFT1, IDH2, SER1, MCA1, NPT1, SEC63, FSF1, CAF20, CPA1, PRO2, TYE7,
GDH1, YOR385W, FUM1, GRE1, RKM1, ATG5, ODC1, ERG10, SKS1, HAT1, PDH1, ICL2, GLN1, YMC1, YPR063C, ROX1, SPE3, TEF1, YPR127W, MEP3, ASN1, DPM1, SGE1, GCV3, CDC19,
CYS3, EFB1, SFT2, BNA4, PET9, ACH1, GPI18, RCR1, OLA1, RPS11B, BAP2, ARG3, TDH1, KAR2, LYS20, LYS21, MRA1, YHR052C-B

RNA-seq analysis - WT vs TF Deletion (indirect evidence; Walvekar 2018, PMID 30354837). Strain CEN.PK. Condition: Grown in liquid synthetic minimal medium (YNB) with arginine at 30°C overnight, diluted and cultivated to mid-log phase before isolation of total RNA. Transcription factor gene deletion. Genes negatively regulated (406):
AIM3, TPS1, AGP2, HSL7, YBR138C, APD1, EHT1, YPC1, NGR1, SDS24, SAF1, MAL31, VAC17, KTA1, GLK1, LSB5, BUD3, GBP2, SGF29, SNT1, ATG15, SOL2, TUP1, ABP1, FIG2,
KIN82, HBT1, FMP45, ASF2, SEC31, CLB3, ATG9, SRF1, SNA4, CYK3, ATG20, YDL109C, PMT1, RAD59, MPS1, OSH2, NTH1, TPS2, TVP15, ALT2, PDS1, KIN1, FIN1, SWI5, EKI1,
STB3, HSP42, UPS3, COQ4, VHS1, PAM1, CTA1, HSP78, DIN7, DON1, PAL1, CTS2, RVS167, PDR15, SIZ1, TSA2, SPP41, SNF1, PEX29, DIG2, PKH1, ITR1, SAM2, RMD6, CIN8,
PRB1, ECM10, EDC3, GLC3, FAA2, FIR1, PIC2, RGI1, RNR1, RAD51, AVT6, YER158C, AQY3, LAM5, GSY1, IGD1, YFR018C, FAB1, ULI1, CDC14, PTR3, RSC8, HAP2, KIP3, CLG1,
SOH1, SCS3, MET13, HNM1, HSF1, AFT1, ALG2, VIR1, MIG1, PIB2, ALK1, PMA1, MSB2, EAT1, IMO32, YGR067C, ART5, ROM1, PIL1, DBF2, ESP1, TEL2, CLB1, DAM1, YGR127W,
YGR130C, GPC1, PTI1, TRS65, CLC1, XKS1, TDA10, GPI1, YGR237C, YAP1802, SOL4, GCN5, RAD2, SCW4, MAL11, MUP3, GUT1, WSC4, SNF6, RIM4, AIM17, OPI1, APM2, STP2, TDA3,
YSC84, MYO1, ERC1, YHK8, RPP1, HTD2, RTC3, PAL2, ARO9, CHS7, CRP1, SPC97, MDM31, AIM46, AIM20, GUT2, RRD1, NDC80, AXL2, OM45, FKH1, KGD1, SIM1, SLM1, XBP1,
PAN1, EGH1, VLD1, YIR016W, YPS6, MBB1, ELO1, YJL163C, CIS3, INO1, YAK1, MRS3, IME2, LSB6, BBC1, SAG1, ESS1, PTK2, OPI3, JSN1, BUD4, SFC1, RSM7, MNN4, DBR1,
MYO3, PGM1, YKL091C, DEF1, ASK1, LPX2, RGT1, UGP1, FOX2, KAE1, TRK2, DYN1, GPT2, PTR2, VBA5, FRA1, SSA2, PSR2, IZH3, MLH2, STU2, XYL2, SIC1, AHP1, HOG1,
MSL5, ACE2, CKI1, PDC5, GID11, PCD1, YLR152C, TAG1, YLR177W, TFS1, YLR179C, SWI6, MMR1, CLB4, MSC3, ECM38, CDC3, JIP3, VRP1, BUD8, STP3, VAC14, CAR2, RSC9, NDI1,
YML119W, NAB6, TSL1, RPM2, TUB1, SML1, SUR7, SRC1, UBX2, CDC5, AIM34, ANY1, RSF1, EIS1, HOF1, NUP116, AVO2, YMR103C, YPK2, PGM2, SPC24, FDO1, YMR155W, INP2, EAR1,
RGM1, YMR196W, GAS3, GAD1, YMR262W, YMR265C, DSK2, CAT8, YME2, SCW10, GAS1, KRE1, VNX1, PCL1, WSC2, MET2, GOR1, ALP1, NRD1, ATG2, ZWF1, RAP1, YNL195C, YNL194C, UBP10,
PSD1, MPF1, ESBP6, NST1, YNL058C, AAD15, HRT1, SKM1, NUF2, GAL11, TAT2, CSI2, YSP3, HST3, BUB3, HIR2, VHS3, CYT1, ATX2, WHI5, LPX1, PIN2, CIM1, VPS17, LSC1,
PNS1, YRR1, GSP2, MSB1, SLK19, HER1, MKK1, SRL1, HRK1, SNF2, SLY41, FAA1, FRT1, SCD5, PIP2, NDD1, FRE5, PBI1, YPL247C, IQG1, USV1, HRR25, TPK2, CSM4, NAB3,
SVS1, KIP2, PEP4, FRK1, HHO1, VPS30, HOS3, LGE1, DIG1, CTF19, IRC15, LSP1, YME1, ATH1, CSR2, MSF1, OPY2, YPR078C, NVJ2, CLB2, KRE6, GPH1, MET16, JIP5, SEC23,
GDB1, BDH2, BDH1, ACS1, FUN26, PSK1, SYN8, KIN3, CDC15, SWH1, SEF1, SKT5, EDE1, HEK2, ALK2, SLA1, HTB2, YPK3, CDS1, RKM3, CHS2, GIP1, REB1, IST2, SRS2,
IML2, ICS3, BNA3, IRC8, UBX6, MHP1

RNA-seq analysis - WT vs TF Deletion (indirect evidence; Walvekar 2018, PMID 30354837). Strain CEN.PK. Condition: Cells were grown in MM (0.17% yeast nitrogen base without amino acids, 0.5% ammonium sulfate, and 2% lactate) suplemmented with 2 mM NonSAAs. Transcription factor gene deletion. Genes negatively regulated (406):
AIM3, TPS1, AGP2, HSL7, YBR138C, APD1, EHT1, YPC1, NGR1, SDS24, SAF1, MAL31, VAC17, KTA1, GLK1, LSB5, BUD3, GBP2, SGF29, SNT1, ATG15, SOL2, TUP1, ABP1, FIG2,
KIN82, HBT1, FMP45, ASF2, SEC31, CLB3, ATG9, SRF1, SNA4, CYK3, ATG20, YDL109C, PMT1, RAD59, MPS1, OSH2, NTH1, TPS2, TVP15, ALT2, PDS1, KIN1, FIN1, SWI5, EKI1,
STB3, HSP42, UPS3, COQ4, VHS1, PAM1, CTA1, HSP78, DIN7, DON1, PAL1, CTS2, RVS167, PDR15, SIZ1, TSA2, SPP41, SNF1, PEX29, DIG2, PKH1, ITR1, SAM2, RMD6, CIN8,
PRB1, ECM10, EDC3, GLC3, FAA2, FIR1, PIC2, RGI1, RNR1, RAD51, AVT6, YER158C, AQY3, LAM5, GSY1, IGD1, YFR018C, FAB1, ULI1, CDC14, PTR3, RSC8, HAP2, KIP3, CLG1,
SOH1, SCS3, MET13, HNM1, HSF1, AFT1, ALG2, VIR1, MIG1, PIB2, ALK1, PMA1, MSB2, EAT1, IMO32, YGR067C, ART5, ROM1, PIL1, DBF2, ESP1, TEL2, CLB1, DAM1, YGR127W,
YGR130C, GPC1, PTI1, TRS65, CLC1, XKS1, TDA10, GPI1, YGR237C, YAP1802, SOL4, GCN5, RAD2, SCW4, MAL11, MUP3, GUT1, WSC4, SNF6, RIM4, AIM17, OPI1, APM2, STP2, TDA3,
YSC84, MYO1, ERC1, YHK8, RPP1, HTD2, RTC3, PAL2, ARO9, CHS7, CRP1, SPC97, MDM31, AIM46, AIM20, GUT2, RRD1, NDC80, AXL2, OM45, FKH1, KGD1, SIM1, SLM1, XBP1,
PAN1, EGH1, VLD1, YIR016W, YPS6, MBB1, ELO1, YJL163C, CIS3, INO1, YAK1, MRS3, IME2, LSB6, BBC1, SAG1, ESS1, PTK2, OPI3, JSN1, BUD4, SFC1, RSM7, MNN4, DBR1,
MYO3, PGM1, YKL091C, DEF1, ASK1, LPX2, RGT1, UGP1, FOX2, KAE1, TRK2, DYN1, GPT2, PTR2, VBA5, FRA1, SSA2, PSR2, IZH3, MLH2, STU2, XYL2, SIC1, AHP1, HOG1,
MSL5, ACE2, CKI1, PDC5, GID11, PCD1, YLR152C, TAG1, YLR177W, TFS1, YLR179C, SWI6, MMR1, CLB4, MSC3, ECM38, CDC3, JIP3, VRP1, BUD8, STP3, VAC14, CAR2, RSC9, NDI1,
YML119W, NAB6, TSL1, RPM2, TUB1, SML1, SUR7, SRC1, UBX2, CDC5, AIM34, ANY1, RSF1, EIS1, HOF1, NUP116, AVO2, YMR103C, YPK2, PGM2, SPC24, FDO1, YMR155W, INP2, EAR1,
RGM1, YMR196W, GAS3, GAD1, YMR262W, YMR265C, DSK2, CAT8, YME2, SCW10, GAS1, KRE1, VNX1, PCL1, WSC2, MET2, GOR1, ALP1, NRD1, ATG2, ZWF1, RAP1, YNL195C, YNL194C, UBP10,
PSD1, MPF1, ESBP6, NST1, YNL058C, AAD15, HRT1, SKM1, NUF2, GAL11, TAT2, CSI2, YSP3, HST3, BUB3, HIR2, VHS3, CYT1, ATX2, WHI5, LPX1, PIN2, CIM1, VPS17, LSC1,
PNS1, YRR1, GSP2, MSB1, SLK19, HER1, MKK1, SRL1, HRK1, SNF2, SLY41, FAA1, FRT1, SCD5, PIP2, NDD1, FRE5, PBI1, YPL247C, IQG1, USV1, HRR25, TPK2, CSM4, NAB3,
SVS1, KIP2, PEP4, FRK1, HHO1, VPS30, HOS3, LGE1, DIG1, CTF19, IRC15, LSP1, YME1, ATH1, CSR2, MSF1, OPY2, YPR078C, NVJ2, CLB2, KRE6, GPH1, MET16, JIP5, SEC23,
GDB1, BDH2, BDH1, ACS1, FUN26, PSK1, SYN8, KIN3, CDC15, SWH1, SEF1, SKT5, EDE1, HEK2, ALK2, SLA1, HTB2, YPK3, CDS1, RKM3, CHS2, GIP1, REB1, IST2, SRS2,
IML2, ICS3, BNA3, IRC8, UBX6, MHP1

RNA-seq analysis - WT vs TF Deletion (indirect evidence; Walvekar 2018, PMID 30354837). Strain CEN.PK. Condition: Grown in liquid synthetic minimal medium (YNB) with arginine at 30°C overnight, diluted and cultivated to mid-log phase before isolation of total RNA. Transcription factor gene deletion. Genes positively regulated (547):
CMD1, YSA1, LYS2, TEF2, GRS1, ADH5, RTC2, ICS2, UMP1, RPL21A, PGI1, DER1, ARO4, RCF3, REI1, CTP1, SUL1, PHO89, CHA1, KAR4, APA1, GRX1, CIT2, DFP3, RVS161,
PGK1, CTO1, RIM1, ELO2, AHC2, GYP7, SSB1, YDL218W, GDH2, MGT1, ARF1, DLD1, SFA1, FAP7, ENT1, SAS10, CCT4, ARF2, RPP1B, EXP1, GET3, RPS16B, MDH3, RPL31A, PEX19,
PSA1, GPM2, NOP1, GRX6, APC11, RPT2, ATP16, YRB1, RPL4B, GCV1, SES1, PST2, ARO3, KRS1, ENA1, NRG1, HEM13, TPI1, DET1, EMC10, UBC5, RPS13, PAA1, RRP1, UBC13,
BMH2, ARX1, ARO1, RGP1, MTQ2, GIR2, CPR1, HOM2, ACL4, CDC37, PLP1, HTB1, ADK1, RTN1, LYS4, CIA1, TLD1, GPI8, YDR341C, ESF1, FRQ1, ATP17, ARO10, EFT2, RPT3,
HPT1, RPS17B, RMT2, TLG1, VPS60, IZH1, SDH7, QCR7, CAB1, YEL067C, SIT1, VMA8, GLY1, HYP2, SNU13, GCN4, WBP1, NOP16, FMP52, NUG1, NTF2, YER010C, PRE1, RPN3, YAT2,
CHZ1, ARB1, MXR1, SAH1, ERG28, GPP2, VTC1, ALD5, SER3, ILV1, TRP2, MET6, RPS8B, DSE1, NSA2, RTR1, MAG1, FTR1, SPI1, PAB1, GRX4, DDI3, FMP32, ACT1, HSP12,
SEC4, LOC1, KGD4, MNT2, HXK2, GUS1, EMC4, NIF3, BOL2, ARO8, COX13, COX4, YGL185C, RCK1, ARO2, GPG1, ARO5, RPL28, NBP35, MPC1, DBP3, OLE1, RPL24A, SCW11, TRP5,
LEU1, VMA7, GSC2, CAX4, NQM1, RME1, ERG25, PDC6, NOP7, ASN2, PHB1, PRE9, BTN2, ECL1, RPL24B, CYS4, NSR1, ERG1, RNR4, HGH1, TRX2, YHB1, MIC26, PFK1, ENO1,
FOL2, RNH70, ERV29, BIO2, EFM1, RPL8A, RPS20, PRS3, ERG11, RPL27A, VPS29, ARG4, RPS27B, THR1, YHI9, PUT2, COX6, SSZ1, RRP4, LRP1, RPF1, SPL2, YHR138C, SPS100, RPL42B,
DSE2, NMD3, ENO2, OYE2, EGD2, SUC2, TPM2, RPL16A, RRT14, AYR1, BMT5, LYS12, AVT7, CAB2, LYS1, HYR1, GTT1, PRP21, ACO2, RPL39, ATG27, RPL17B, RFA3, ERG20, HSP150,
RPA34, TIM17, TIF2, URA2, NCA3, RNR2, PRE3, MPP10, TMA22, ILV3, MDE1, ANB1, LIA1, NPA3, EAF6, EMC2, RPL43B, YUH1, CPA2, STE24, RPS5, HOM6, SOR1, URA1, YKT6,
FAS1, TPO5, PIR3, ELF1, GPM1, MCR1, LTV1, SDH3, YKL107W, FBA1, TMA19, MAE1, ATP7, ARC19, LAC1, BET3, DRE2, YKR075C, RPF2, RPL40B, JLP1, COF1, DPS1, YEH1, DRS1,
CMS1, RLP24, PPR1, MEU1, TRX1, PDC1, EMA19, NRS1, OSW2, ERG3, SHM2, RPL10, YPS1, PUT1, STM1, ACS2, RPS31, CBF5, CCC1, YEF3, NDL1, YLR257W, BOP2, ECI1, CTS1,
YLR287C, RPS30A, EXG1, ACO1, CIS1, ORM2, TAL1, ILV5, GRX8, RPS22B, REH1, SEI1, RPL31B, CTR3, RPS1A, YML131W, ERG13, PGA3, ATR1, GIM5, UTP14, UFO1, HMG1, RPL6A, ERV41,
RPS1B, SPC2, RCF1, TSA1, APT1, ERG6, YPT7, ADI1, ERG5, FMS1, MSS1, SUB1, YET2, ARG7, ABF2, ADH3, SNO1, SNZ1, YMR099C, SPG4, ILV2, SHH3, RPL15B, DPI35, RRB1,
RPS16A, NDE1, HSC82, SPG5, ERG2, PFK2, GUA1, ORA1, RRP5, YHM2, FAA4, GTO3, TIF11, LIP1, UPA2, GLC8, ELP6, ADH6, RPS19B, RPL18B, IST1, RPA49, SUI1, ADE12, YNL208W,
PBR1, RPS3, NOP13, CUZ1, PGA2, AAH1, FPR1, DBP2, CYB5, NOP15, LEU4, RPS7B, TPM1, RPL9B, NOP2, POR1, IDH1, RLP7, CIT1, ACC1, MVD1, LYS9, GRE2, PEX11, CDC33,
YOL131W, RPL25, MCH4, TPT1, YPQ1, GPD2, ARG1, RPP2A, TSR4, IZH2, SGT2, HSP10, PEP12, ECM3, RPS7A, CRC1, PFY1, EFT1, BAG7, IDH2, DDP1, SEY1, SER1, NPT1, SAS5,
AIM41, YOR238W, TMA16, RPN8, GPN2, CAF20, RDL1, YOR289W, RRS1, CPA1, MCH5, YOR338W, RPA190, TYE7, TFB6, RPS12, SAM3, DIM1, DIP5, FUM1, NEW1, CHP1, GRE1, PGC1, UIP4,
ATG5, RPL33A, IDI1, YPL113C, INA17, NOG1, SSU1, GRX5, PMA2, ERG10, RRP12, RET3, CIT3, PDH1, GLN1, SPE3, LTP1, TKL1, TEF1, MSS18, RRP15, ASN1, YPR148C, SUE1, RHO1,
MLC2, SGE1, ECM1, AIM2, GCV3, CDC19, EFB1, ERP1, RFA1, MIX23, BNA4, RPL32, RPL23A, ILS1, SSA3, RPS8A, PRX1, SEC17, MOH1, RRT1, YBL036C, PET9, LSM2, ECM15, IPP1,
GRX7, OLA1, ETR1, RPL4A, PDX3, ATP3, YRO2, YBR062C, NRG2, BAP2, TAT1, HSP26, ARG3, TIM54, TDH1, SDH9, KAR2, LYS20, LYS21, ENA6, MRA1, YHR052C-B

RNA-seq analysis - WT vs TF Deletion (indirect evidence; Walvekar 2018, PMID 30354837). Strain CEN.PK. Condition: Cells were grown in MM (0.17% yeast nitrogen base without amino acids, 0.5% ammonium sulfate, and 2% lactate) suplemmented with 2 mM NonSAAs. Transcription factor gene deletion. Genes positively regulated (547):
CMD1, YSA1, LYS2, TEF2, GRS1, ADH5, RTC2, ICS2, UMP1, RPL21A, PGI1, DER1, ARO4, RCF3, REI1, CTP1, SUL1, PHO89, CHA1, KAR4, APA1, GRX1, CIT2, DFP3, RVS161,
PGK1, CTO1, RIM1, ELO2, AHC2, GYP7, SSB1, YDL218W, GDH2, MGT1, ARF1, DLD1, SFA1, FAP7, ENT1, SAS10, CCT4, ARF2, RPP1B, EXP1, GET3, RPS16B, MDH3, RPL31A, PEX19,
PSA1, GPM2, NOP1, GRX6, APC11, RPT2, ATP16, YRB1, RPL4B, GCV1, SES1, PST2, ARO3, KRS1, ENA1, NRG1, HEM13, TPI1, DET1, EMC10, UBC5, RPS13, PAA1, RRP1, UBC13,
BMH2, ARX1, ARO1, RGP1, MTQ2, GIR2, CPR1, HOM2, ACL4, CDC37, PLP1, HTB1, ADK1, RTN1, LYS4, CIA1, TLD1, GPI8, YDR341C, ESF1, FRQ1, ATP17, ARO10, EFT2, RPT3,
HPT1, RPS17B, RMT2, TLG1, VPS60, IZH1, SDH7, QCR7, CAB1, YEL067C, SIT1, VMA8, GLY1, HYP2, SNU13, GCN4, WBP1, NOP16, FMP52, NUG1, NTF2, YER010C, PRE1, RPN3, YAT2,
CHZ1, ARB1, MXR1, SAH1, ERG28, GPP2, VTC1, ALD5, SER3, ILV1, TRP2, MET6, RPS8B, DSE1, NSA2, RTR1, MAG1, FTR1, SPI1, PAB1, GRX4, DDI3, FMP32, ACT1, HSP12,
SEC4, LOC1, KGD4, MNT2, HXK2, GUS1, EMC4, NIF3, BOL2, ARO8, COX13, COX4, YGL185C, RCK1, ARO2, GPG1, ARO5, RPL28, NBP35, MPC1, DBP3, OLE1, RPL24A, SCW11, TRP5,
LEU1, VMA7, GSC2, CAX4, NQM1, RME1, ERG25, PDC6, NOP7, ASN2, PHB1, PRE9, BTN2, ECL1, RPL24B, CYS4, NSR1, ERG1, RNR4, HGH1, TRX2, YHB1, MIC26, PFK1, ENO1,
FOL2, RNH70, ERV29, BIO2, EFM1, RPL8A, RPS20, PRS3, ERG11, RPL27A, VPS29, ARG4, RPS27B, THR1, YHI9, PUT2, COX6, SSZ1, RRP4, LRP1, RPF1, SPL2, YHR138C, SPS100, RPL42B,
DSE2, NMD3, ENO2, OYE2, EGD2, SUC2, TPM2, RPL16A, RRT14, AYR1, BMT5, LYS12, AVT7, CAB2, LYS1, HYR1, GTT1, PRP21, ACO2, RPL39, ATG27, RPL17B, RFA3, ERG20, HSP150,
RPA34, TIM17, TIF2, URA2, NCA3, RNR2, PRE3, MPP10, TMA22, ILV3, MDE1, ANB1, LIA1, NPA3, EAF6, EMC2, RPL43B, YUH1, CPA2, STE24, RPS5, HOM6, SOR1, URA1, YKT6,
FAS1, TPO5, PIR3, ELF1, GPM1, MCR1, LTV1, SDH3, YKL107W, FBA1, TMA19, MAE1, ATP7, ARC19, LAC1, BET3, DRE2, YKR075C, RPF2, RPL40B, JLP1, COF1, DPS1, YEH1, DRS1,
CMS1, RLP24, PPR1, MEU1, TRX1, PDC1, EMA19, NRS1, OSW2, ERG3, SHM2, RPL10, YPS1, PUT1, STM1, ACS2, RPS31, CBF5, CCC1, YEF3, NDL1, YLR257W, BOP2, ECI1, CTS1,
YLR287C, RPS30A, EXG1, ACO1, CIS1, ORM2, TAL1, ILV5, GRX8, RPS22B, REH1, SEI1, RPL31B, CTR3, RPS1A, YML131W, ERG13, PGA3, ATR1, GIM5, UTP14, UFO1, HMG1, RPL6A, ERV41,
RPS1B, SPC2, RCF1, TSA1, APT1, ERG6, YPT7, ADI1, ERG5, FMS1, MSS1, SUB1, YET2, ARG7, ABF2, ADH3, SNO1, SNZ1, YMR099C, SPG4, ILV2, SHH3, RPL15B, DPI35, RRB1,
RPS16A, NDE1, HSC82, SPG5, ERG2, PFK2, GUA1, ORA1, RRP5, YHM2, FAA4, GTO3, TIF11, LIP1, UPA2, GLC8, ELP6, ADH6, RPS19B, RPL18B, IST1, RPA49, SUI1, ADE12, YNL208W,
PBR1, RPS3, NOP13, CUZ1, PGA2, AAH1, FPR1, DBP2, CYB5, NOP15, LEU4, RPS7B, TPM1, RPL9B, NOP2, POR1, IDH1, RLP7, CIT1, ACC1, MVD1, LYS9, GRE2, PEX11, CDC33,
YOL131W, RPL25, MCH4, TPT1, YPQ1, GPD2, ARG1, RPP2A, TSR4, IZH2, SGT2, HSP10, PEP12, ECM3, RPS7A, CRC1, PFY1, EFT1, BAG7, IDH2, DDP1, SEY1, SER1, NPT1, SAS5,
AIM41, YOR238W, TMA16, RPN8, GPN2, CAF20, RDL1, YOR289W, RRS1, CPA1, MCH5, YOR338W, RPA190, TYE7, TFB6, RPS12, SAM3, DIM1, DIP5, FUM1, NEW1, CHP1, GRE1, PGC1, UIP4,
ATG5, RPL33A, IDI1, YPL113C, INA17, NOG1, SSU1, GRX5, PMA2, ERG10, RRP12, RET3, CIT3, PDH1, GLN1, SPE3, LTP1, TKL1, TEF1, MSS18, RRP15, ASN1, YPR148C, SUE1, RHO1,
MLC2, SGE1, ECM1, AIM2, GCV3, CDC19, EFB1, ERP1, RFA1, MIX23, BNA4, RPL32, RPL23A, ILS1, SSA3, RPS8A, PRX1, SEC17, MOH1, RRT1, YBL036C, PET9, LSM2, ECM15, IPP1,
GRX7, OLA1, ETR1, RPL4A, PDX3, ATP3, YRO2, YBR062C, NRG2, BAP2, TAT1, HSP26, ARG3, TIM54, TDH1, SDH9, KAR2, LYS20, LYS21, ENA6, MRA1, YHR052C-B

RNA-seq analysis - WT vs TF Deletion (indirect evidence; Walvekar 2018, PMID 30354837). Strain CEN.PK. Condition: Grown in log phase, amplified according to conventional methods. Transcription factor gene deletion. Genes negatively regulated (129):
CYC8, YBR138C, SMY2, MCM7, MAL31, BUD3, SNT1, HCM1, KIN82, PRR2, ACK1, CYK3, PHO2, MRK1, MPS1, OSH2, FYV1, VTC5, SWI5, RMD5, SBE2, RPB7, SIZ1, GLC3, RGI1,
RAD4, ALR2, SWP82, RPO41, GSY1, CDC14, YGL262W, RPL9A, VIR1, ALK1, MSB2, DPC29, MUP1, DBF2, CLB1, YGR130C, SCW4, MAL11, OCA5, WSC4, OPI1, YHL008C, LEU5, MYO1, SPO12,
KEL1, NVJ1, AIM20, SIM1, OPT1, CIS3, FBP26, AIM23, YJL027C, CDC11, BUD4, YJR115W, AAD10, CMC1, BYE1, GLG1, PTR2, UBP11, SIC1, ACE2, YLR177W, SWI6, MSC3, VRP1, YML119W,
SUR7, SRC1, PPZ1, CDC5, EIS1, HOF1, YPK2, INP1, UBP8, CAT8, TDA1, SCW10, EGT2, ATG2, UBP10, PSD1, MPF1, ESBP6, NIS1, SKM1, ZEO1, NBA1, NUF2, HST3, LAS17,
HER1, SRL1, FRT1, NDD1, YPL247C, IQG1, USV1, MLH3, AIM44, FRK1, HHO1, HOS3, SWI1, ATH1, CLB2, GPH1, GDB1, FRT2, DEP1, KIN3, SHE1, FUR4, CHS2, TEC1, IST2,
SRS2, YJL070C, IRC8, MHP1

RNA-seq analysis - WT vs TF Deletion (indirect evidence; Walvekar 2018, PMID 30354837). Strain CEN.PK. Condition: Cells were grown in MM (0.17% yeast nitrogen base without amino acids, 0.5% ammonium sulfate, and 2% lactate). Transcription factor gene deletion. Genes negatively regulated (129):
CYC8, YBR138C, SMY2, MCM7, MAL31, BUD3, SNT1, HCM1, KIN82, PRR2, ACK1, CYK3, PHO2, MRK1, MPS1, OSH2, FYV1, VTC5, SWI5, RMD5, SBE2, RPB7, SIZ1, GLC3, RGI1,
RAD4, ALR2, SWP82, RPO41, GSY1, CDC14, YGL262W, RPL9A, VIR1, ALK1, MSB2, DPC29, MUP1, DBF2, CLB1, YGR130C, SCW4, MAL11, OCA5, WSC4, OPI1, YHL008C, LEU5, MYO1, SPO12,
KEL1, NVJ1, AIM20, SIM1, OPT1, CIS3, FBP26, AIM23, YJL027C, CDC11, BUD4, YJR115W, AAD10, CMC1, BYE1, GLG1, PTR2, UBP11, SIC1, ACE2, YLR177W, SWI6, MSC3, VRP1, YML119W,
SUR7, SRC1, PPZ1, CDC5, EIS1, HOF1, YPK2, INP1, UBP8, CAT8, TDA1, SCW10, EGT2, ATG2, UBP10, PSD1, MPF1, ESBP6, NIS1, SKM1, ZEO1, NBA1, NUF2, HST3, LAS17,
HER1, SRL1, FRT1, NDD1, YPL247C, IQG1, USV1, MLH3, AIM44, FRK1, HHO1, HOS3, SWI1, ATH1, CLB2, GPH1, GDB1, FRT2, DEP1, KIN3, SHE1, FUR4, CHS2, TEC1, IST2,
SRS2, YJL070C, IRC8, MHP1

RNA-seq - wt vs TF mutant (indirect evidence; Walvekar 2018, PMID 30354837). Strain CEN.PK. Condition: RM (1% yeast extract, 2% peptone, and 2% lactate) medium grown cells shifted to MM (0.17% yeast nitrogen base without amino acids, 0.5% ammonium sulfate, and 2% lactate) medium with methionine supplementation. Genes positively regulated (82):
YBR116C, SPS22, MXR2, LEU2, YCR013C, STF1, YDL023C, FMP16, CCW22, YDR154C, SEM1, SDH6, GRX2, YEL008W, THI5, LSB3, STF2, ACB1, TDH3, SPG1, MAM33, RGI2, PIG2, BCY1, ATG45,
FLO11, TDH2, BNA2, PIR1, YKL153W, CWP2, COX17, YLR217W, YLR252W, YMR158C-A, ALD3, YMR173W-A, PAI3, SIP18, ERR3, YNL266W, YNL203C, YNL134C, PBI2, YNL013C, EGO4, DSE4, IMA2, YOL153C, YOL150C,
DDR2, YOR121C, SPR2, YOR263C, YOR387C, HSP33, YPL185W, YOP1, TMH18, YPR126C, SSA1, YAL004W, YBR085C-A, YJL067W, YJL052C-A, FDH2, YCL012C, YDR170W-A, YHR086W-A, LSO1, YKL096C-B, DPA10, YMR175W-A, YOL038C-A, MCO10,
YPL119C-A, YAL037C-A, YBR072C-A, MIN7, YCL048W-A, YDL007C-A, DPC7

RNA-seq analysis - WT vs TF Deletion (indirect evidence; Walvekar 2018, PMID 30354837). Strain CEN.PK. Condition: Cells were grown in YPD medium at 28 °C to an optical density of 1.0 at 600 nm, and then the temperature was shifted to 39 °C. Genes positively regulated (51):
ADH5, ARO4, MAL31, HIS4, GGC1, ARO3, BAP3, ARO1, HOM2, PDR15, DLD3, SIT1, GCN4, HOM3, ALD5, FTR1, ARO5, TRP5, MTL1, ADE3, ARN1, MUP3, ARG4, THR1, ILV3,

Systematic name: YEL009C
Product: amino acid starvation-responsive transcription factor GCN4
